Transcription factor: OTX1 (orthodenticle homeobox 1)
Species: Homo sapiens
Database: TRRUST v2
Content: regulatory links found by sentence-based text mining and checked by hand

Activated targets (1):
- BEST1 (bestrophin 1): PMID 18849347
